Pathway: glycolysis
Organism: Trichoderma viride (Hypocrea rufa)

Class: Carbohydrate degradation

Sub-pathway: pyruvate from D-glyceraldehyde 3-phosphate
Step 2 of 5: Phosphoglycerate kinase, gene pgk1, UniProt P24590, EC 2.7.2.3
  (2R)-3-phosphoglycerate + ATP = (2R)-3-phospho-glyceroyl phosphate + ADP [RHEA:14801]
  Cofactors: Mg(2+)
  Location: Cytoplasm. Mitochondrion
  Evidence for the pathway: by similarity
